A KEGG ortholog group

Functional classification:
- KEGG Orthology (KO) > Brite Hierarchies > Protein families: signaling and cellular processes > Transporters
- Transporters > Solute carrier family (SLC) > SLC38: System A and System N sodium-coupled neutral amino acid transporter

Name of this ortholog: solute carrier family 38 (sodium-coupled neutral amino acid transporter), member 6
KEGG ortholog K14993
Symbol: SLC38A6, SNAT6

Genes in model organisms:
- Homo sapiens (human): SLC38A6
- Mus musculus (house mouse): Slc38a6
- Rattus norvegicus (rat): Slc38a6
- Danio rerio (zebrafish): slc38a6

Cross-references:
- TC: 2.A.18.6

References:
- Mackenzie B and Erickson JD. Sodium-coupled neutral amino acid (System N/A) transporters of the SLC38 gene family. Pflugers Arch 447:784-95 (2004) PMID:12845534
